Reaction: Benzoylglycyl-L-citrulline + NH4(+) = Benzoylglycyl-L-arginine + H2O
Not balanced or not checked.

The same reaction in each source database:
- SABIO-RK: H2O + Benzoylglycyl-L-arginine = NH3 + Benzoylglycyl-L-citrulline

Names: protein-arginine deiminase
EC numbers: 3.5.3.15 (protein-arginine deiminase)
Source identifiers: SABIO-RK 14542
MetaNetX MNXR172395
